Ortholog: 2-oxoglutarate-dependent dioxygenase
KEGG ortholog K23947
Symbol: DAO
EC: 1.14.11.-

Reactions catalysed
* Indole-3-acetate + 2-Oxoglutarate + Oxygen <=> 2-Oxoindole-3-acetate + Succinate + CO2 (R12501)

Pathways
* Tryptophan metabolism (map00380)

Genes in model organisms
* Arabidopsis thaliana (thale cress): AT1G14120, AT1G14130
* Oryza sativa japonica (Japanese rice): DAO, 9266172

References
* Zhao Z et al. A role for a dioxygenase in auxin metabolism and reproductive development in rice. Dev Cell 27:113-22 (2013) doi:10.1016/j.devcel.2013.09.005
